Module M7: NAD biosynthetic process
Escherichia coli str. K-12 substr. MG1655, Abasy Atlas

Enriched processes: NAD biosynthetic process (GO:0009435, q = 7.1e-04); 'de novo' NAD biosynthetic process from aspartate (GO:0034628, q = 4.5e-04)
Method: natural decomposition of the regulatory network into locally independent modules

Genes:
- nadA
- nadB: L-aspartate oxidase
- nadR: NadR DNA-binding transcriptional repressor and NMN adenylyltransferase
- pncB: nicotinate phosphoribosyltransferase
- pnuC: nicotinamide riboside transporter
